Organism: Homo sapiens
Source: scConnect, family

Members (5):
FOLH1, FOLH1B, NAALAD2, NAALADL1, QPCT

Category: M28: Aminopeptidase Y